Participants:
- 16alpha,17beta-estriol 16-O-(beta-D-glucuronate) [estriol 16-O-(β-D-glucuronide)(1−)] (inside): CHEBI:136650; formula C24H31O9, charge -1; SMILES C[C@]12CC[C@@H]3c4ccc(O)cc4CC[C@H]3[C@@H]1C[C@@H](O[C@@H]1O[C@H](C(=O)[O-])[C@@H](O)[C@H](O)[C@H]1O)[C@@H]2O
- ATP [ATP(4−)]: CHEBI:30616; formula C10H12N5O13P3, charge -4; SMILES Nc1ncnc2c1ncn2[C@@H]1O[C@H](COP(=O)([O-])OP(=O)([O-])OP(=O)([O-])[O-])[C@@H](O)[C@H]1O
- H2O [water]: CHEBI:15377; formula H2O, charge 0; SMILES O
- 16alpha,17beta-estriol 16-O-(beta-D-glucuronate) [estriol 16-O-(β-D-glucuronide)(1−)] (outside): CHEBI:136650; formula C24H31O9, charge -1; SMILES C[C@]12CC[C@@H]3c4ccc(O)cc4CC[C@H]3[C@@H]1C[C@@H](O[C@@H]1O[C@H](C(=O)[O-])[C@@H](O)[C@H](O)[C@H]1O)[C@@H]2O
- ADP [ADP(3−)]: CHEBI:456216; formula C10H12N5O10P2, charge -3; SMILES Nc1ncnc2c1ncn2[C@@H]1O[C@H](COP(=O)([O-])OP(=O)([O-])[O-])[C@@H](O)[C@H]1O
- phosphate [hydrogenphosphate]: CHEBI:43474; formula HO4P, charge -2; SMILES O=P([O-])([O-])O
- H(+) [hydron]: CHEBI:15378; formula H, charge 1; SMILES [H+]
Reaction SMILES (left to right): [H][C@@]12CCC3=C(C=CC(O)=C3)[C@@]1([H])CC[C@]1(C)[C@@H](O)[C@H](O[C@@H]3O[C@H](C(=O)[O-])[C@@H](O)[C@H](O)[C@H]3O)C[C@@]21[H].NC1=NC=NC2=C1N=CN2[C@@H]1O[C@H](COP(=O)([O-])OP(=O)([O-])OP(=O)([O-])[O-])[C@@H](O)[C@H]1O.[H]O[H]>>[H][C@@]12CCC3=C(C=CC(O)=C3)[C@@]1([H])CC[C@]1(C)[C@@H](O)[C@H](O[C@@H]3O[C@H](C(=O)[O-])[C@@H](O)[C@H](O)[C@H]3O)C[C@@]21[H].NC1=NC=NC2=C1N=CN2[C@@H]1O[C@H](COP(=O)([O-])OP(=O)([O-])[O-])[C@@H](O)[C@H]1O.O=P([O-])([O-])O.[H+]
Status: approved, transport across a membrane, chemically balanced.

Enzymes curated in Swiss-Prot (16 proteins, 7 organisms):
- Homo sapiens (Human): ABCC3, ATP-binding cassette sub-family C member 3 (O15438; physiological direction left-to-right; experimental; PMID:29175180); ABCC4, ATP-binding cassette sub-family C member 4 (O15439; physiological direction left-to-right; experimental; PMID:29175180); ABCC2, ATP-binding cassette sub-family C member 2 (Q92887; physiological direction left-to-right; experimental; PMID:29175180); ABCG2, Broad substrate specificity ATP-binding cassette transporter ABCG2 (Q9UNQ0; physiological direction left-to-right; experimental; PMID:29175180)
- Bos taurus (Bovine): ABCG2, Broad substrate specificity ATP-binding cassette transporter ABCG2 (Q4GZT4; physiological direction left-to-right; by similarity)
- Macaca mulatta (Rhesus macaque): ABCG2, Broad substrate specificity ATP-binding cassette transporter ABCG2 (Q5MB13; physiological direction left-to-right; by similarity)
- Mus musculus (Mouse): Abcc3, ATP-binding cassette sub-family C member 3 (B2RX12; physiological direction left-to-right; by similarity); Abcc4, ATP-binding cassette sub-family C member 4 (E9Q236; physiological direction left-to-right; by similarity); Abcg2, Broad substrate specificity ATP-binding cassette transporter ABCG2 (Q7TMS5; physiological direction left-to-right; by similarity); Abcc2, ATP-binding cassette sub-family C member 2 (Q8VI47; physiological direction left-to-right; by similarity)
- Oryctolagus cuniculus (Rabbit): ABCC2, ATP-binding cassette sub-family C member 2 (Q28689; physiological direction left-to-right; by similarity)
- Rattus norvegicus (Rat): Abcc4, ATP-binding cassette subfamily C member 4 (F1M3J4; physiological direction left-to-right; by similarity); Abcc3, ATP-binding cassette sub-family C member 3 (O88563; physiological direction left-to-right; by similarity); Abcc2, ATP-binding cassette sub-family C member 2 (Q63120; physiological direction left-to-right; by similarity); Abcg2, Broad substrate specificity ATP-binding cassette transporter ABCG2 (Q80W57; physiological direction left-to-right; by similarity)
- Sus scrofa (Pig): ABCG2, Broad substrate specificity ATP-binding cassette transporter ABCG2 (Q8MIB3; physiological direction left-to-right; by similarity)

Literature: PMID:29175180

These participants make up RHEA:86863: 16alpha,17beta-estriol 16-O-(beta-D-glucuronate)(in) + ATP + H2O = 16alpha,17beta-estriol 16-O-(beta-D-glucuronate)(out) + ADP + phosphate + H(+)
Specific form of: a beta-D-glucuronoside(in) + ATP + H2O = a beta-D-glucuronoside(out) + ADP + phosphate + H(+) (RHEA:86935)
